OptFlux repository model iMA871: Lysine biosynthesis
Organism: an organism that the file does not name
10 reactions and 10 genes.

1. Homocitrate synthase, EC 2.3.3.14
   H2O_H2O + Acetyl-CoA_C23H38N7O17P3S + 2-Oxoglutarate_C5H6O5 => Coenzyme A_C21H36N7O16P3S + 2-Hydroxybutane-1,2,4-tricarboxylate  (mitochondria)
   Genes: g54991

2. 2-methylcitrate dehydratase, EC 4.2.1.79
   2-Hydroxybutane-1,2,4-tricarboxylate <=> H2O_H2O + But-1-ene-1,2,4-tricarboxylate_C7H8O6  (mitochondria)
   Genes: g53423

3. Homoaconitate hydratase, EC 4.2.1.36
   H2O_H2O + But-1-ene-1,2,4-tricarboxylate_C7H8O6 <=> Homoisocitrate_C7H10O7  (mitochondria)
   Genes: g56275

4. Homoisocitrate dehydrogenase, EC 1.1.1.87
   NAD(+)_C21H27N7O14P2 + Homoisocitrate_C7H10O7 <=> NADH_C21H29N7O14P2 + CO2_CO2 + Oxaloglutarate_C7H8O7  (mitochondria)

5. Non enzymatic reaction
   Oxaloglutarate_C7H8O7 <=> CO2_CO2 + 2-Oxoadipate_C6H8O5  (mitochondria)

6. 2-aminoadipate transaminase, EC 2.6.1.39
   L-Glutamate_C5H9NO4 + 2-Oxoadipate_C6H8O5 <=> 2-aminoadipate + 2-Oxoglutarate_C5H6O5  (mitochondria)

7. Saccharopine dehydrogenase (NAD+, L-lysine forming), EC 1.5.1.7
   NAD(+)_C21H27N7O14P2 + H2O_H2O + Saccharopine <=> NADH_C21H29N7O14P2 + L-Lysine_C6H14N2O2 + 2-Oxoglutarate_C5H6O5  (mitochondria)
   Genes: g207003

8. L-aminoadipate-semialdehyde dehydrogenase, EC 1.2.1.31
   NADH_C21H29N7O14P2 + 2-aminoadipate => NAD(+)_C21H27N7O14P2 + H2O_H2O + 2-aminoadipate-semialdehyde  (mitochondria)
   Genes: ((g55018 or g129526) or g194895) or g39114

9. Saccharopine dehydrogenase (NADP+, L-glutamate forming), EC 1.5.1.10
   NADPH_C21H30N7O17P3 + L-Glutamate_C5H9NO4 + 2-aminoadipate-semialdehyde <=> NADP(+)_C21H28N7O17P3 + H2O_H2O + Saccharopine  (mitochondria)
   Genes: g35485 or g214383

10. L-aminoadipate-semialdehyde dehydrogenase, EC 1.2.1.31
   NADPH_C21H30N7O17P3 + 2-aminoadipate => NADP(+)_C21H28N7O17P3 + H2O_H2O + 2-aminoadipate-semialdehyde  (mitochondria)
   Genes: ((g55018 or g129526) or g194895) or g39114

Genes: g54991, g53423, g56275, g55018, g129526, g194895, g39114, g35485, g214383, g207003